5-phospho-alpha-D-ribose 1-diphosphate biosynthesis in Streptomyces avermitilis (strain ATCC 31267 / DSM 46492 / JCM 5070 / NBRC 14893 / NCIMB 12804 / NRRL 8165 / MA-4680)

Class: Metabolic intermediate biosynthesis

Sub-pathway: 5-phospho-alpha-D-ribose 1-diphosphate from D-ribose 5-phosphate (route I)
Step 1 of 1: Ribose-phosphate pyrophosphokinase, gene prs (SAV_3562), UniProt Q82HE7, EC 2.7.6.1
  D-ribose 5-phosphate + ATP = 5-phospho-alpha-D-ribose 1-diphosphate + AMP + H(+) [RHEA:15609]
  Cofactors: Mg(2+)
  Location: Cytoplasm
  Evidence for the pathway: by sequence model
